Lipopolysaccharides
Sparus aurata, Comparative Toxicogenomics Database, MeSH D008070

Lipopolysaccharides results in increased expression of mRNA:
- IL1B, PTGS2 (PMID 17087994)
